A KEGG ortholog group

[Reactions catalysed]
* GTP + 3 H2O <=> 2-Amino-5-formylamino-6-(5-phospho-D-ribosylamino)pyrimidin-4(3H)-one + 2 Orthophosphate (R07306)

[Pathways]
* Riboflavin metabolism (map00740)
* Metabolic pathways (map01100)

[Functional classification]
* Enzymes > 3. Hydrolases > 3.5  Acting on carbon-nitrogen bonds, other than peptide bonds > 3.5.4  In cyclic amidines > 3.5.4.29  this ortholog

The ortholog described above: GTP cyclohydrolase IIa
KEGG ortholog K08096
Symbol: gch3
EC: 3.5.4.29

[Cross-references]
* COG: COG2429
* GO: 0043740

[References]
* Graham DE et al. A member of a new class of GTP cyclohydrolases produces formylaminopyrimidine nucleotide monophosphates. Biochemistry 41:15074-84 (2002) PMID:12475257
